Proposed mechanisms of podocyte susceptibility to lipid-mediated injury
Lipid mediators of insulin signaling in diabetic kidney disease. Alla Mitrofanova, et al. Am J Physiol Renal Physiol. 2019 Nov 1;317(5):F1241-F1252. PMC6879940, F1

Proposed mechanisms of podocyte susceptibility to lipid-mediated injury. 1) Upregulation of free fatty acids (FFA). The CD36 pathway leads to the accumulation of triglyceride (TG)-enriched lipid droplets and activation of inflammasome pathways, which causes mitochondrial damage and podocyte injury. 2) Overexpression of sphingomyelin phosphodiesterase acid-like 3b (SMPDL3b) leads to the accumulation of ceramide (Cer)-1-phosphate (C1P) and disruption of insulin receptor (IR)/caveolin-1 (Cav1) interactions, which results in decreased phosphorylation of PKB (Akt) and increased podocyte injury. 3) Local TNF-α causes activation of nuclear factor of activated T cells (NFAT) and its translocation to the nucleus, where it blocks transcription of ATP-binding cassette transporter A1 (ABCA1), resulting in the accumulation of cholesterol and esterified cholesterol-enriched lipid droplets, leading to mitochondrial damage and podocyte injury. NLRP3, nucleotide-binding oligomerization domain, leucine rich repeat and pyrin domain containing 3; ROS, reactive oxygen species; TNFR, TNF receptor; SOAT1, sterol O-acyltransferase 1.

Text mining of the figure suggests these Homo sapiens genes: CD36, ABCA1, SMPDL3B, CAV1, SOAT1, NLRP3, TG
